Organism: Theileria parva Muguga
Source: Library of Apicomplexan Metabolic Pathways (LAMP)

Enzymes:
- Acetoacetyl-CoA reductase; EC Number: 1.1.1.36; Gene id: TP04_0605
- Acetoacetyl-CoA reductase; EC Number: 1.1.1.36; Gene id: TP04_0606
- Peptide alpha-N-acetyltransferase; EC Number: 2.3.1.88; Gene id: TP04_0161
- Peptide alpha-N-acetyltransferase; EC Number: 2.3.1.88; Gene id: TP04_0624
- Acetyl-CoA C-acetyltransferase; EC Number: 2.3.1.9
- Missing in annotation
- Aspartate transaminase; EC Number: 2.6.1.1; Gene id: TP02_0046
- Pyruvate kinase; EC Number: 2.7.1.40; Gene id: TP02_0134
- Phosphoenolpyruvate carboxylase; EC Number: 4.1.1.31; Gene id: Missing in annotation
- PEP carboxykinase; EC Number: 4.1.1.49; Gene id: TP01_0495
- Carbonic anhydrase; EC Number: 4.2.1.1; Gene id: TP02_0412
- Acetate-CoA ligase/Acetyl-CoA synthetase; EC Number: 6.2.1.1; 6.2.1.13; Gene id: TP04_0219
- PEP/Pi translocator; EC Number: none; Gene id: TP01_0715

The pathway described above is: Pyruvate metabolism

The Piroplasma pathway of Pyruvate metabolism differs from the pathway of Plasmodium falciparum and Toxoplasma gondii in many aspects. The main difference between Piroplasma and Toxoplasma is the absence of the pyruvate dehydrogenase complex. The pathway of pyruvate metabolism in Apicomplexa has five separate components.
- Pyruvate oxidation into acetyl-CoA – In Plasmodium and Toxoplasma, pyruvate oxidation is catalysed by the pyruvate dehydrogenase complex of apicoplast. This oxidation is catalysed by the pyruvate:NADP(+) oxidoreductase in Cryptosporidia. The genes coding for both the enzymes are absent in Theileria and Babesia suggesting the absence of this capability.
- Anaplerotic (filling up) reactions – As the intermediates of citrate cycle are used up in biosynthetic reactions, oxaloacetate will be used up and need to be replenished. The enzymes PEP carboxykinase (both Toxoplasma and Plasmodium), PEP carboxylase (Plasmodium and Cryptosporidia) and pyruvate carboxylase (Toxoplasma) catalyse synthesis of oxaloacetate. Of these, the first two do not require energy source as they break energy rich phosphoenolpyruvate, whereas last enzyme require energy in the form of ATP. PEP carboxykinase and PEP carboxylase are present in the genome of Babesia bovis, whereas PEP carboxylase is missing in the genomes of Theileria parva and Theileria annulata. The study by Kiama et al demonstrated the presence of activities of PEP carboxykinase and pyruvate carboxylase in T. parva schizont. They also observed 11-fold higher activity of pyruvate carboxylase than PEP carboxykinase [1]. The gene for pyruvate carboxylase is missing in the gene models of all three Piroplasma species. The oxaloacetate synthesised can be converted to malate with the action of malate dehydrogenase. Malate dehydrogenase is present in Plasmodium, Toxoplasma, Neospora, Cryptosporidium, Theileria and Babesia species.
- Acetyl-CoA synthase and acetyltransferases - Acetyl-CoA synthase, acetate-CoA ligase, acetoacetyl-CoA reductase and peptide alpha-N-acetyltransferase are the other enzymes of this pathway present in apicomplexan species. The enzyme acetyl-CoA C-acetyltransferase is present in Babesia bovis, but missing in the gene models of Theileria species.
- Fermentation reactions – The genes coding for the enzymes pyruvate decarboxylase, bifunctional aldehyde/alcohol dehydrogenase and alcohol dehydrogenase are present in Cryptosporidia genomes and absent in other apicomplexan genomes including those of Piroplasma species.
- Alanine synthesis – The enzymes alanine dehydrogenase and alanine transaminase which catalyse alanine biosynthesis from pyruvate are present in Toxoplasma gondii and Neospora caninum. This metabolic capability is absent in Plasmodium and Cryptosporidium species. Kiama et al demonstrated relatively high activity of alanine transaminase in T. parva schizont [1]. The presence of the activity of an enzyme transaminating pyruvate to alanine was also observed in Babesia rodhaini [2]. However, the gene for alanine transaminase is missing in the gene models of Piroplasma species and not added to the pathway here.

Sources and fates of metabolites:
- substrate Phosphoenolpyruvate, from Glycolysis
- product Malate, used in Host
- substrate L-Glutamate, from Glutamate metabolism
- product Aspartate, used in Glutamate metabolism
- substrate CoA, from CoA biosynthesis
- product 2-oxoglutarate, used in Tricarboxylic acid (TCA) cycle, Glutamate metabolism
- substrate Acetyl-CoA, from Tricarboxylic acid (TCA) cycle
- product Acetyl-CoA, used in Tricarboxylic acid (TCA) cycle
